Transport reactions in Homo sapiens (part 2 of 4)
Subsystem of Bordbar2011_MultiTissueType_MetabolicNetwork (BioModels MODEL1111070003), a genome-scale metabolic model of Homo sapiens. It holds 582 reactions.

reaction | equation | compartment | EC | gene rule | PMID
M_PHEtb: L-phenylalanine transport via diffusion (extracellular to cytosol) | L-Phenylalanine [blood] <-> L-Phenylalanine [myocyte_cytosol] | several | - | - | -
T_PHEtbe: L-phenylalanine transport via diffusion (extracellular to cytosol) | L-Phenylalanine [blood] <-> L-Phenylalanine [extrasystem] | several | - | - | -
A_PIt2p: phosphate peroxisomal transport via proton symport | H+ [adipocyte_cytosol] + Phosphate [adipocyte_cytosol] <-> H+ [adipocyte_peroxisome] + Phosphate [adipocyte_peroxisome] | several | - | - | -
A_PIt6b: phosphate transport in/out via proton symporter | H+ [blood] + Phosphate [blood] <-> H+ [adipocyte_cytosol] + Phosphate [adipocyte_cytosol] | several | - | - | -
A_PIter: phosphate transporter, endoplasmic reticulum | H+ [adipocyte_cytosol] + Phosphate [adipocyte_cytosol] <-> H+ [adipocyte_endoplasmic_reticulum] + Phosphate [adipocyte_endoplasmic_reticulum] | several | - | - | -
A_PItm: phosphate transporter, mitochondrial | H+ [adipocyte_cytosol] + Phosphate [adipocyte_cytosol] <-> H+ [adipocyte_mitochondrion] + Phosphate [adipocyte_mitochondrion] | several | - | - | -
A_PYRtim: pyruvate transport, mitochondrial | H+ [adipocyte_cytosol] + Pyruvate [adipocyte_cytosol] -> H+ [adipocyte_mitochondrion] + Pyruvate [adipocyte_mitochondrion] | several | - | - | -
A_SARCStrp: Sarcosine transport (peroxisomal) | Sarcosine [adipocyte_cytosol] <-> Sarcosine [adipocyte_peroxisome] | several | - | - | -
A_SERt4rb: L-serine via sodium symport, blood | Sodium [adipocyte_cytosol] + L-Serine [adipocyte_cytosol] -> Sodium [blood] + L-Serine [blood] | several | - | - | -
A_THD1im: NAD(P) transhydrogenase | H+ [adipocyte_cytosol] + NADH [adipocyte_mitochondrion] + NADP+ [adipocyte_mitochondrion] -> H+ [adipocyte_mitochondrion] + NAD+ [adipocyte_mitochondrion] + NADPH [adipocyte_mitochondrion] | several | - | - | -
A_THFtm: 5,6,7,8-Tetrahydrofolate transport, diffusion, mitochondrial | "5,6,7,8-Tetrahydrofolate" [adipocyte_cytosol] <-> "5,6,7,8-Tetrahydrofolate" [adipocyte_mitochondrion] | several | - | - | -
A_TRPtb: L-tryptophan transport, blood | L-Tryptophan [blood] <-> L-Tryptophan [adipocyte_cytosol] | several | - | - | -
A_TTDCAtb: Tetradecanoate (n-C14:0) transport in via uniport | tetradecanoate (C14:0) [adipocyte_cytosol] -> tetradecanoate (C14:0) [blood] | several | - | - | -
H_TTDCAtb: Tetradecanoate (n-C14:0) transport in via uniport | tetradecanoate (C14:0) [blood] -> tetradecanoate (C14:0) [hepatocyte_cytosol] | several | - | - | -
M_TTDCAtb: Tetradecanoate (n-C14:0) transport in via uniport | tetradecanoate (C14:0) [blood] -> tetradecanoate (C14:0) [myocyte_cytosol] | several | - | - | -
A_TTDCEA5tb: tetradecenoate (C14:1, n-5) transport | "tetradecenoate (C14:1, n-5)" [adipocyte_cytosol] <-> "tetradecenoate (C14:1, n-5)" [blood] | several | - | - | -
A_TYRtb: L-tyrosine transport | L-Tyrosine [blood] <-> L-Tyrosine [adipocyte_cytosol] | several | - | - | -
A_VALtb: L-valine transport via diffusion, blood | L-Valine [adipocyte_cytosol] -> L-Valine [blood] | several | - | - | -
H_VALtb: L-valine transport via diffusion, blood | L-Valine [blood] <-> L-Valine [hepatocyte_cytosol] | several | - | - | -
H_VALtm: Valine transport, Homo Sapiens passive diffusion | L-Valine [hepatocyte_cytosol] <-> L-Valine [hepatocyte_mitochondrion] | several | - | - | -
M_VALtb: L-valine transport via diffusion, blood | L-Valine [blood] <-> L-Valine [myocyte_cytosol] | several | - | - | -
M_VALtm: Valine transport, Homo Sapiens passive diffusion | L-Valine [myocyte_cytosol] <-> L-Valine [myocyte_mitochondrion] | several | - | - | -
T_VALtbe: L-valine transport via diffusion, blood | L-Valine [blood] <-> L-Valine [extrasystem] | several | - | - | -
A_VALtm: Valine transport, Homo Sapiens passive diffusion | L-Valine [adipocyte_cytosol] <-> L-Valine [adipocyte_mitochondrion] | several | - | - | -
H_2OXOADPTm: 2-oxoadipate shuttle (cytosol/mitochondria) | 2-Oxoadipate [hepatocyte_cytosol] + 2-Oxoglutarate [hepatocyte_mitochondrion] <-> 2-Oxoadipate [hepatocyte_mitochondrion] + 2-Oxoglutarate [hepatocyte_cytosol] | several | - | - | -
H_MALAKGtm: malate-alphaketoglutarate transporter | 2-Oxoglutarate [hepatocyte_mitochondrion] + L-Malate [hepatocyte_cytosol] <-> 2-Oxoglutarate [hepatocyte_cytosol] + L-Malate [hepatocyte_mitochondrion] | several | - | - | -
H_CITMALtm: citrate transport, mitochondrial | Citrate [hepatocyte_cytosol] + H+ [hepatocyte_cytosol] + L-Malate [hepatocyte_mitochondrion] <-> Citrate [hepatocyte_mitochondrion] + H+ [hepatocyte_mitochondrion] + L-Malate [hepatocyte_cytosol] | several | - | - | -
H_MALOAtm: malate oxaloacetate shuttle, mitochondrial | L-Malate [hepatocyte_mitochondrion] + Oxaloacetate [hepatocyte_cytosol] <-> L-Malate [hepatocyte_cytosol] + Oxaloacetate [hepatocyte_mitochondrion] | several | - | - | -
H_MALSO3tm: Malate:sulfite antiport, mitochondrial | L-Malate [hepatocyte_cytosol] + Sulfite [hepatocyte_mitochondrion] <-> L-Malate [hepatocyte_mitochondrion] + Sulfite [hepatocyte_cytosol] | several | - | - | -
H_MALtm: malate transport, mitochondrial | L-Malate [hepatocyte_cytosol] + Phosphate [hepatocyte_mitochondrion] <-> L-Malate [hepatocyte_mitochondrion] + Phosphate [hepatocyte_cytosol] | several | - | - | -
H_SO3t2b: sulfate sodium symport, blood | Sodium [blood] + Sulfite [blood] <-> Sodium [hepatocyte_cytosol] + Sulfite [hepatocyte_cytosol] | several | - | - | -
H_34HPPt2m: 3-(4-hydroxyphenyl)pyruvate mitochondrial transport via proton symport | 3-(4-Hydroxyphenyl)pyruvate [hepatocyte_cytosol] + H+ [hepatocyte_cytosol] <-> 3-(4-Hydroxyphenyl)pyruvate [hepatocyte_mitochondrion] + H+ [hepatocyte_mitochondrion] | several | - | - | -
H_4ABUTtm: 4-aminobutanoate mitochondrial transport via diffusion | 4-Aminobutanoate [hepatocyte_cytosol] <-> 4-Aminobutanoate [hepatocyte_mitochondrion] | several | - | - | -
H_5AOPtm: 5-Amino-4-oxopentanoate mitochondrial transport | 5-Amino-4-oxopentanoate [hepatocyte_cytosol] <-> 5-Amino-4-oxopentanoate [hepatocyte_mitochondrion] | several | - | - | -
H_6PGCter: 6-Phospho-D-gluconate transport in/out via proton symport | 6-Phospho-D-gluconate [hepatocyte_cytosol] <-> 6-Phospho-D-gluconate [hepatocyte_endoplasmic_reticulum] | several | - | - | -
H_AACTtm: Aminoacetone transport (mitochondrial) | Aminoacetone [hepatocyte_mitochondrion] -> Aminoacetone [hepatocyte_cytosol] | several | - | - | -
H_ACACt2b: acetoacetate transport via proton symport, blood | Acetoacetate [hepatocyte_cytosol] + H+ [hepatocyte_cytosol] -> Acetoacetate [blood] + H+ [blood] | several | - | - | -
M_ACACt2b: acetoacetate transport via proton symport, blood | Acetoacetate [blood] + H+ [blood] <-> Acetoacetate [myocyte_cytosol] + H+ [myocyte_cytosol] | several | - | - | - Closed in the default model.
M_ACACt2m: acetoacetate transport via proton symport, mitochondrial | Acetoacetate [myocyte_cytosol] + H+ [myocyte_cytosol] <-> Acetoacetate [myocyte_mitochondrion] + H+ [myocyte_mitochondrion] | several | - | - | -
T_ACACt2be: acetoacetate transport via proton symport, blood | Acetoacetate [blood] + H+ [blood] -> Acetoacetate [extrasystem] + H+ [extrasystem] | several | - | - | -
H_ACACt2m: acetoacetate transport via proton symport, mitochondrial | Acetoacetate [hepatocyte_cytosol] + H+ [hepatocyte_cytosol] <-> Acetoacetate [hepatocyte_mitochondrion] + H+ [hepatocyte_mitochondrion] | several | - | - | -
H_ACt6bl: acetate transport in/out via proton symport | Acetate [blood] + H+ [blood] <-> Acetate [hepatocyte_cytosol] + H+ [hepatocyte_cytosol] | several | - | - | -
H_ACt2m: acetate mitochondrial transport via proton symport | Acetate [hepatocyte_cytosol] + H+ [hepatocyte_cytosol] <-> Acetate [hepatocyte_mitochondrion] + H+ [hepatocyte_mitochondrion] | several | - | - | -
H_ADRNtb: fatty acid transport via diffusion, blood | "ocosatetraenoate (C22:4, n-6)" [blood] <-> "ocosatetraenoate (C22:4, n-6)" [hepatocyte_cytosol] | several | - | - | -
H_AKBtm: alphaketobutyrate transport (mitochondrial) | 2-Oxobutanoate [hepatocyte_mitochondrion] <-> 2-Oxobutanoate [hepatocyte_cytosol] | several | - | - | -
H_ATP/ADPtm: ATP/ADP transport, mitochondrial | ADP [hepatocyte_cytosol] + ATP [hepatocyte_mitochondrion] <-> ADP [hepatocyte_mitochondrion] + ATP [hepatocyte_cytosol] | several | - | - | -
H_ATP/ADPtp: ATP/ADP transport, peroxisome | ADP [hepatocyte_cytosol] + ATP [hepatocyte_peroxisome] <-> ADP [hepatocyte_peroxisome] + ATP [hepatocyte_cytosol] | several | - | - | -
H_ATPS4m: ATP synthase, mitochondrial | ADP [hepatocyte_mitochondrion] + 4 H+ [hepatocyte_cytosol] + Phosphate [hepatocyte_mitochondrion] -> ATP [hepatocyte_mitochondrion] + 3 H+ [hepatocyte_mitochondrion] + H2O [hepatocyte_mitochondrion] | several | - | - | -
H_ATPSb: ATPase, cytosolic | ATP [hepatocyte_cytosol] + H2O [hepatocyte_cytosol] -> H+ [blood] + ADP [hepatocyte_cytosol] + Phosphate [hepatocyte_cytosol] | several | - | - | -
H_CHOLCOAtp: Bile acid intracellular transport | Choloyl-CoA [hepatocyte_peroxisome] <-> Choloyl-CoA [hepatocyte_cytosol] | several | - | - | -
H_CHOLSEtb_Hsa_Hep: cholesterol ester transport, blood, hepatocyte | "Cholesterol ester, hepatocyte" [hepatocyte_cytosol] <-> "Cholesterol ester, hepatocyte" [blood] | several | - | - | -
H_CHSTEROLter: Cholesterol transport, endoplasmic reticulum | Cholesterol [hepatocyte_cytosol] <-> Cholesterol [hepatocyte_endoplasmic_reticulum] | several | - | - | -
H_CLPNtm_Hsa_Hep: cardiolipin reversible transport, mitochondria, hepatocyte | "cardiolipin, hepatocyte" [hepatocyte_mitochondrion] <-> "cardiolipin, hepatocyte" [hepatocyte_cytosol] | several | - | - | -
H_CO2tb: CO2 transport out via diffusion | CO2 [blood] <-> CO2 [hepatocyte_cytosol] | several | - | - | -
H_CO2ter: CO2 transport, endoplasmic reticulum | CO2 [hepatocyte_cytosol] <-> CO2 [hepatocyte_endoplasmic_reticulum] | several | - | - | -
H_CO2tm: CO2 transport (diffusion), mitochondrial | CO2 [hepatocyte_cytosol] <-> CO2 [hepatocyte_mitochondrion] | several | - | - | -
H_CO2tp: CO2 peroxisomal transport | CO2 [hepatocyte_cytosol] <-> CO2 [hepatocyte_peroxisome] | several | - | - | -
H_DHORD3m-ubq10: dihydroorotate dehydrogenase (mitochondrial) | (S)-Dihydroorotate [hepatocyte_cytosol] + Ubiquinone-10 [hepatocyte_mitochondrion] <-> Orotate [hepatocyte_cytosol] + Ubiquinol-10 [hepatocyte_mitochondrion] | several | - | - | -
H_DMPPtp: dimethylallyl diphosphate transport, peroxisome | Dimethylallyl diphosphate [hepatocyte_peroxisome] <-> Dimethylallyl diphosphate [hepatocyte_cytosol] | several | - | - | -
H_FALDtp: formaldehyde transport, peroxisomal | Formaldehyde [hepatocyte_cytosol] <-> Formaldehyde [hepatocyte_peroxisome] | several | - | - | -
H_FE2tb: iron (II) transport, blood | Fe2+ [blood] + H+ [hepatocyte_cytosol] <-> H+ [blood] + Fe2+ [hepatocyte_cytosol] | several | - | - | -
H_FE2trm: iron (II) transport | Fe2+ [hepatocyte_cytosol] <-> Fe2+ [hepatocyte_mitochondrion] | several | - | - | -
H_FORter: formate transport via diffusion | Formate [hepatocyte_cytosol] <-> Formate [hepatocyte_endoplasmic_reticulum] | several | - | - | -
H_FRDPter: Farnesyl diphosphate transport | Farnesyl diphosphate [hepatocyte_cytosol] <-> Farnesyl diphosphate [hepatocyte_endoplasmic_reticulum] | several | - | - | -
H_FRUt1b: fructose transport (uniport: facilitated diffusion) | D-Fructose [blood] <-> D-Fructose [hepatocyte_cytosol] | several | - | - | -
H_FUMtm: fumarate transport, mitochondrial | Fumarate [hepatocyte_cytosol] + Phosphate [hepatocyte_mitochondrion] <-> Fumarate [hepatocyte_mitochondrion] + Phosphate [hepatocyte_cytosol] | several | - | - | -
H_G3PDcm: glycerol-3-phosphate dehydrogenase (FAD), mitochondrial | FAD [hepatocyte_mitochondrion] + sn-Glycerol 3-phosphate [hepatocyte_cytosol] -> Dihydroxyacetone phosphate [hepatocyte_cytosol] + FADH2 [hepatocyte_mitochondrion] | several | - | - | -
H_G6Pter: glucose 6-phosphate endoplasmic reticular transport via diffusion | D-Glucose 6-phosphate [hepatocyte_cytosol] <-> D-Glucose 6-phosphate [hepatocyte_endoplasmic_reticulum] | several | - | - | -
H_GALt1br: galactose transport (uniport) | D-Galactose [blood] <-> D-Galactose [hepatocyte_cytosol] | several | - | - | -
H_GL3Ptrm: glycerol-3-phosphate transport, mitochondrial | sn-Glycerol 3-phosphate [hepatocyte_cytosol] <-> sn-Glycerol 3-phosphate [hepatocyte_mitochondrion] | several | - | - | -
H_GLUSAtm: L-Glutamate 5-semialdehyde transport, mitochondrial | L-Glutamate 5-semialdehyde [hepatocyte_cytosol] <-> L-Glutamate 5-semialdehyde [hepatocyte_mitochondrion] | several | - | - | -
H_H2O2tm: hydrogen peroxide mitochondrial transport | Hydrogen peroxide [hepatocyte_cytosol] <-> Hydrogen peroxide [hepatocyte_mitochondrion] | several | - | - | -
H_H2O2tp: H2O2 transport, peroxisomal | Hydrogen peroxide [hepatocyte_cytosol] <-> Hydrogen peroxide [hepatocyte_peroxisome] | several | - | - | -
H_H2Ot5b: H2O transport via diffusion | H2O [blood] <-> H2O [hepatocyte_cytosol] | several | - | - | -
H_H2Oter: H2O endoplasmic reticulum transport | H2O [hepatocyte_cytosol] <-> H2O [hepatocyte_endoplasmic_reticulum] | several | - | - | -
H_H2Otm: H2O transport, mitochondrial | H2O [hepatocyte_cytosol] <-> H2O [hepatocyte_mitochondrion] | several | - | - | -
H_H2Otp: H2O transport, peroxisomal | H2O [hepatocyte_cytosol] <-> H2O [hepatocyte_peroxisome] | several | - | - | -
H_HBUTt6b: 3-hydroxybutyrate transport in/out via proton symport, blood | (R)-3-Hydroxybutanoate [hepatocyte_cytosol] + H+ [hepatocyte_cytosol] -> (R)-3-Hydroxybutanoate [blood] + H+ [blood] | several | - | - | -
M_HBUTt6b: 3-hydroxybutyrate transport in/out via proton symport, blood | (R)-3-Hydroxybutanoate [blood] + H+ [blood] <-> (R)-3-Hydroxybutanoate [myocyte_cytosol] + H+ [myocyte_cytosol] | several | - | - | - Closed in the default model.
M_HBUTtm: (R)-3-Hydroxybutanoate mitochondrial transport via H+ symport | (R)-3-Hydroxybutanoate [myocyte_cytosol] + H+ [myocyte_cytosol] <-> (R)-3-Hydroxybutanoate [myocyte_mitochondrion] + H+ [myocyte_mitochondrion] | several | - | - | -
T_HBUTt6be: 3-hydroxybutyrate transport in/out via proton symport, blood | (R)-3-Hydroxybutanoate [blood] + H+ [blood] -> (R)-3-Hydroxybutanoate [extrasystem] + H+ [extrasystem] | several | - | - | -
H_HBUTtm: (R)-3-Hydroxybutanoate mitochondrial transport via H+ symport | (R)-3-Hydroxybutanoate [hepatocyte_cytosol] + H+ [hepatocyte_cytosol] <-> (R)-3-Hydroxybutanoate [hepatocyte_mitochondrion] + H+ [hepatocyte_mitochondrion] | several | - | - | -
H_HMGCOAtm: Hydroxymethylglutaryl-CoA reversible mitochondrial transport | Hydroxymethylglutaryl-CoA [hepatocyte_cytosol] <-> Hydroxymethylglutaryl-CoA [hepatocyte_mitochondrion] | several | - | - | -
H_IPDPtp: isopentenyl diphosphate transport, peroxisome | Isopentenyl diphosphate [hepatocyte_peroxisome] <-> Isopentenyl diphosphate [hepatocyte_cytosol] | several | - | - | -
H_LEUtb: L-leucine transport via diffusion, blood | L-Leucine [blood] <-> L-Leucine [hepatocyte_cytosol] | several | - | - | -
H_LEUtm: Leucine transport, Homo Sapiens mitochondria | L-Leucine [hepatocyte_cytosol] <-> L-Leucine [hepatocyte_mitochondrion] | several | - | - | -
H_LYStb: L-lysine transport via diffusion, blood | L-Lysine [blood] <-> L-Lysine [hepatocyte_cytosol] | several | - | - | -
H_LYStm: Lysine mitochondrial transport via ornithine carrier | H+ [hepatocyte_mitochondrion] + L-Lysine [hepatocyte_cytosol] <-> H+ [hepatocyte_cytosol] + L-Lysine [hepatocyte_mitochondrion] | several | - | - | -
H_MANt1br: mannose transport (uniport) | D-Mannose [blood] <-> D-Mannose [hepatocyte_cytosol] | several | - | - | -
H_MEVtp: mevalonate transport, peroxisome | (R)-Mevalonate [hepatocyte_peroxisome] <-> (R)-Mevalonate [hepatocyte_cytosol] | several | - | - | -
H_MLTHFtm: 5,10-Methylenetetrahydrofolate transport, diffusion, mitochondrial | "5,10-Methylenetetrahydrofolate" [hepatocyte_cytosol] <-> "5,10-Methylenetetrahydrofolate" [hepatocyte_mitochondrion] | several | - | - | -
H_MMALSAtm: (S)-Methylmalonate semialdehyde transport, mitochondrial | (S)-Methylmalonate semialdehyde [hepatocyte_mitochondrion] <-> (S)-Methylmalonate semialdehyde [hepatocyte_cytosol] | several | - | - | -
H_MMALtm: Methylmalonate transport, mitochondrial | Methylmalonate [hepatocyte_mitochondrion] <-> Methylmalonate [hepatocyte_cytosol] | several | - | - | -
H_NADH4-u10m: NADH dehydrogenase, mitochondrial | 5 H+ [hepatocyte_mitochondrion] + NADH [hepatocyte_mitochondrion] + Ubiquinone-10 [hepatocyte_mitochondrion] -> 4 H+ [hepatocyte_cytosol] + NAD+ [hepatocyte_mitochondrion] + Ubiquinol-10 [hepatocyte_mitochondrion] | several | - | - | -
H_NAt7b: sodium transport in/out via proton antiport (one H+), blood | H+ [blood] + Sodium [hepatocyte_cytosol] <-> Sodium [blood] + H+ [hepatocyte_cytosol] | several | - | - | -
H_NH4tb: ammonium transport via diffusion | Ammonium [blood] <-> Ammonium [hepatocyte_cytosol] | several | - | - | -
H_NH4tm: NH3 mitochondrial transport | Ammonium [hepatocyte_cytosol] <-> Ammonium [hepatocyte_mitochondrion] | several | - | - | -
H_O2tb: O2 transport in via diffusion | O2 [blood] <-> O2 [hepatocyte_cytosol] | several | - | - | -
H_O2ter: O2 endoplamic reticulum transport | O2 [hepatocyte_cytosol] <-> O2 [hepatocyte_endoplasmic_reticulum] | several | - | - | -
H_O2tp: O2 transport, peroxisomal | O2 [hepatocyte_cytosol] <-> O2 [hepatocyte_peroxisome] | several | - | - | -
H_O2trm: O2 transport (diffusion) | O2 [hepatocyte_cytosol] <-> O2 [hepatocyte_mitochondrion] | several | - | - | -
H_ORNLtb: ornithine transport via diffusion, blood | L-Ornithine [blood] <-> L-Ornithine [hepatocyte_cytosol] | several | - | - | -
H_ORNCITRtm: Ornithine/citrulline antiport, mitocondiral | L-Citrulline [hepatocyte_mitochondrion] + H+ [hepatocyte_mitochondrion] + L-Ornithine [hepatocyte_cytosol] <-> L-Citrulline [hepatocyte_cytosol] + H+ [hepatocyte_cytosol] + L-Ornithine [hepatocyte_mitochondrion] | several | - | - | -
H_ORNtrm: ornithine transport, mitochondrial | H+ [hepatocyte_mitochondrion] + L-Ornithine [hepatocyte_cytosol] <-> H+ [hepatocyte_cytosol] + L-Ornithine [hepatocyte_mitochondrion] | several | - | - | -
H_PAtm_Hsa_Hep: phosphatidate reversible transport, mitochondrial, hepatocyte | "Phosphatidate, Hepatocyte" [hepatocyte_cytosol] <-> "Phosphatidate, Hepatocyte" [hepatocyte_mitochondrion] | several | - | - | -
H_PHEMEtm: Heme transport to cytosol | Protoheme [hepatocyte_mitochondrion] <-> Protoheme [hepatocyte_cytosol] | several | - | - | -
H_PIt2p: phosphate peroxisomal transport via proton symport | H+ [hepatocyte_cytosol] + Phosphate [hepatocyte_cytosol] <-> H+ [hepatocyte_peroxisome] + Phosphate [hepatocyte_peroxisome] | several | - | - | -
H_PIt6b: phosphate transport in/out via proton symporter | H+ [blood] + Phosphate [blood] <-> H+ [hepatocyte_cytosol] + Phosphate [hepatocyte_cytosol] | several | - | - | -
H_PIter: phosphate transporter, endoplasmic reticulum | H+ [hepatocyte_cytosol] + Phosphate [hepatocyte_cytosol] <-> H+ [hepatocyte_endoplasmic_reticulum] + Phosphate [hepatocyte_endoplasmic_reticulum] | several | - | - | -
H_PItm: phosphate transporter, mitochondrial | H+ [hepatocyte_cytosol] + Phosphate [hepatocyte_cytosol] <-> H+ [hepatocyte_mitochondrion] + Phosphate [hepatocyte_mitochondrion] | several | - | - | -
H_PPP9tm: protoporphyrin transport, mitochondrial | Protoporphyrin [hepatocyte_mitochondrion] <-> Protoporphyrin [hepatocyte_cytosol] | several | - | - | -
H_SARCStrp: Sarcosine transport (peroxisomal) | Sarcosine [hepatocyte_cytosol] <-> Sarcosine [hepatocyte_peroxisome] | several | - | - | -
H_TAURt2p: taurine transport, uniport (cytosol to peroxisome) | Taurine [hepatocyte_cytosol] <-> Taurine [hepatocyte_peroxisome] | several | - | - | -
H_THCLSTCtm: lipid, flip-flop intracellular transport | "3alpha,7alpha,12alpha-Trihydroxy-5beta-cholestanoate" [hepatocyte_mitochondrion] <-> "3alpha,7alpha,12alpha-Trihydroxy-5beta-cholestanoate" [hepatocyte_cytosol] | several | - | - | -
H_THCLSTCtp: lipid, flip-flop intracellular transport | "3alpha,7alpha,12alpha-Trihydroxy-5beta-cholestanoate" [hepatocyte_cytosol] <-> "3alpha,7alpha,12alpha-Trihydroxy-5beta-cholestanoate" [hepatocyte_peroxisome] | several | - | - | -
H_THD1im: NAD(P) transhydrogenase | H+ [hepatocyte_cytosol] + NADH [hepatocyte_mitochondrion] + NADP+ [hepatocyte_mitochondrion] -> H+ [hepatocyte_mitochondrion] + NAD+ [hepatocyte_mitochondrion] + NADPH [hepatocyte_mitochondrion] | several | - | - | -
H_THFtm: 5,6,7,8-Tetrahydrofolate transport, diffusion, mitochondrial | "5,6,7,8-Tetrahydrofolate" [hepatocyte_cytosol] <-> "5,6,7,8-Tetrahydrofolate" [hepatocyte_mitochondrion] | several | - | - | -
H_TRPtb: L-tryptophan transport, blood | L-Tryptophan [blood] <-> L-Tryptophan [hepatocyte_cytosol] | several | - | - | -
H_TTDCEA7tb: tetradecenoate (C14:1, n-7) transport | "tetradecenoate (C14:1, n-7)" [hepatocyte_cytosol] <-> "tetradecenoate (C14:1, n-7)" [blood] | several | - | - | -
H_TYRtb: L-tyrosine transport | L-Tyrosine [blood] <-> L-Tyrosine [hepatocyte_cytosol] | several | - | - | -
H_TYRt6m: tyrosine mitochondrial transport via proton symport | H+ [hepatocyte_cytosol] + L-Tyrosine [hepatocyte_cytosol] <-> H+ [hepatocyte_mitochondrion] + L-Tyrosine [hepatocyte_mitochondrion] | several | - | - | -
H_UREAtb: Urea transport via facilitate diffusion, blood | Urea [blood] <-> Urea [hepatocyte_cytosol] | several | - | - | -
H_VATPASEr: Vesicular ATPase, endoplasmic reticulum | ATP [hepatocyte_cytosol] + H2O [hepatocyte_cytosol] -> ADP [hepatocyte_cytosol] + H+ [hepatocyte_endoplasmic_reticulum] + Phosphate [hepatocyte_cytosol] | several | - | - | -
H_XOLDIOLONEter: lipid, flip-flop intracellular transport | "7alpha,12alpha-Dihydroxycholest-4-en-3-one" [hepatocyte_cytosol] <-> "7alpha,12alpha-Dihydroxycholest-4-en-3-one" [hepatocyte_endoplasmic_reticulum] | several | - | - | -
H_XOLTRIOLtm: lipid, flip-flop intracellular transport | "3alpha,7alpha,12alpha-Trihydroxy-5beta-cholestane" [hepatocyte_cytosol] <-> "3alpha,7alpha,12alpha-Trihydroxy-5beta-cholestane" [hepatocyte_mitochondrion] | several | - | - | -
M_2OXOADPTm: 2-oxoadipate shuttle (cytosol/mitochondria) | 2-Oxoadipate [myocyte_cytosol] + 2-Oxoglutarate [myocyte_mitochondrion] <-> 2-Oxoadipate [myocyte_mitochondrion] + 2-Oxoglutarate [myocyte_cytosol] | several | - | - | -
M_MALAKGtm: malate-alphaketoglutarate transporter | 2-Oxoglutarate [myocyte_mitochondrion] + L-Malate [myocyte_cytosol] <-> 2-Oxoglutarate [myocyte_cytosol] + L-Malate [myocyte_mitochondrion] | several | - | - | -
M_CITMALtm: citrate transport, mitochondrial | Citrate [myocyte_cytosol] + H+ [myocyte_cytosol] + L-Malate [myocyte_mitochondrion] <-> Citrate [myocyte_mitochondrion] + H+ [myocyte_mitochondrion] + L-Malate [myocyte_cytosol] | several | - | - | -
M_FUM2tm: fumarate malate antiport, mitochondrial | Fumarate [myocyte_cytosol] + L-Malate [myocyte_mitochondrion] <-> Fumarate [myocyte_mitochondrion] + L-Malate [myocyte_cytosol] | several | - | - | -
M_MALOAtm: malate oxaloacetate shuttle, mitochondrial | L-Malate [myocyte_mitochondrion] + Oxaloacetate [myocyte_cytosol] <-> L-Malate [myocyte_cytosol] + Oxaloacetate [myocyte_mitochondrion] | several | - | - | -
M_MALSO3tm: Malate:sulfite antiport, mitochondrial | L-Malate [myocyte_cytosol] + Sulfite [myocyte_mitochondrion] <-> L-Malate [myocyte_mitochondrion] + Sulfite [myocyte_cytosol] | several | - | - | -
M_MALtm: malate transport, mitochondrial | L-Malate [myocyte_cytosol] + Phosphate [myocyte_mitochondrion] <-> L-Malate [myocyte_mitochondrion] + Phosphate [myocyte_cytosol] | several | - | - | -
M_SO3t2b: sulfate sodium symport, blood | Sodium [blood] + Sulfite [blood] <-> Sodium [myocyte_cytosol] + Sulfite [myocyte_cytosol] | several | - | - | -
M_3HMPt2b: 3-Hydroxy-2-methylpropanoate, proton symporter | (S)-3-hydroxyisobutyrate [myocyte_cytosol] + H+ [myocyte_cytosol] <-> (S)-3-hydroxyisobutyrate [blood] + H+ [blood] | several | - | - | -
T_3HMPt2be: 3-Hydroxy-2-methylpropanoate, proton symporter | (S)-3-hydroxyisobutyrate [blood] + H+ [blood] -> (S)-3-hydroxyisobutyrate [extrasystem] + H+ [extrasystem] | several | - | - | -
M_3HMPt2m: 3-Hydroxy-2-methylpropanoate, proton symporter | (S)-3-hydroxyisobutyrate [myocyte_cytosol] + H+ [myocyte_cytosol] <-> (S)-3-hydroxyisobutyrate [myocyte_mitochondrion] + H+ [myocyte_mitochondrion] | several | - | - | -
M_4ABUTtm: 4-aminobutanoate mitochondrial transport via diffusion | 4-Aminobutanoate [myocyte_cytosol] <-> 4-Aminobutanoate [myocyte_mitochondrion] | several | - | - | -
M_5AOPtm: 5-Amino-4-oxopentanoate mitochondrial transport | 5-Amino-4-oxopentanoate [myocyte_cytosol] <-> 5-Amino-4-oxopentanoate [myocyte_mitochondrion] | several | - | - | -
M_6PGCter: 6-Phospho-D-gluconate transport in/out via proton symport | 6-Phospho-D-gluconate [myocyte_cytosol] <-> 6-Phospho-D-gluconate [myocyte_endoplasmic_reticulum] | several | - | - | -
M_AACTtm: Aminoacetone transport (mitochondrial) | Aminoacetone [myocyte_mitochondrion] -> Aminoacetone [myocyte_cytosol] | several | - | - | -
M_ACt6bl: acetate transport in/out via proton symport | Acetate [blood] + H+ [blood] -> Acetate [myocyte_cytosol] + H+ [myocyte_cytosol] | several | - | - | -
M_ACt2m: acetate mitochondrial transport via proton symport | Acetate [myocyte_cytosol] + H+ [myocyte_cytosol] <-> Acetate [myocyte_mitochondrion] + H+ [myocyte_mitochondrion] | several | - | - | -
M_AKBtm: alphaketobutyrate transport (mitochondrial) | 2-Oxobutanoate [myocyte_mitochondrion] <-> 2-Oxobutanoate [myocyte_cytosol] | several | - | - | -
M_ARGt3m: arginine mitochondrial transport via ornithine carrier | L-Arginine [myocyte_cytosol] + H+ [myocyte_mitochondrion] <-> L-Arginine [myocyte_mitochondrion] + H+ [myocyte_cytosol] | several | - | - | -
M_ARGtrb: Arginine transport, blood | L-Arginine [myocyte_cytosol] -> L-Arginine [blood] | several | - | - | -
A_ARGtrb: Arginine transport, blood | L-Arginine [blood] <-> L-Arginine [adipocyte_cytosol] | several | - | - | -
H_ARGtrb: Arginine transport, blood | L-Arginine [blood] <-> L-Arginine [hepatocyte_cytosol] | several | - | - | -
T_ARGtbe: Arginine transport, blood | L-Arginine [extrasystem] <-> L-Arginine [blood] | several | - | - | -
M_ATP/ADPtm: ATP/ADP transport, mitochondrial | ADP [myocyte_cytosol] + ATP [myocyte_mitochondrion] <-> ADP [myocyte_mitochondrion] + ATP [myocyte_cytosol] | several | - | - | -
M_ATP/ADPtp: ATP/ADP transport, peroxisome | ADP [myocyte_cytosol] + ATP [myocyte_peroxisome] <-> ADP [myocyte_peroxisome] + ATP [myocyte_cytosol] | several | - | - | -
M_ATPS4m: ATP synthase, mitochondrial | ADP [myocyte_mitochondrion] + 4 H+ [myocyte_cytosol] + Phosphate [myocyte_mitochondrion] -> ATP [myocyte_mitochondrion] + 3 H+ [myocyte_mitochondrion] + H2O [myocyte_mitochondrion] | several | - | - | -